Alternate Carbon Metabolism in Escherichia coli 55989 (part 1 of 2)
Subsystem of iEC55989_1330, a genome-scale metabolic model of Escherichia coli 55989. It holds 198 reactions and 174 genes.

- ATP + Alpha-D-Ribose 1-phosphate -> ADP + H+ + D-Ribose 1,5-bisphosphate in the cytosol. Ribose 1-phosphokinase, no gene assigned. Rhea 29776, 29775; MetaNetX MNXR103408.
- ATP + D-Ribose 1,5-bisphosphate -> ADP + 5-Phospho-alpha-D-ribose 1-diphosphate in the cytosol. Ribose-1,5-bisphosphokinase (EC 2.7.4.23), encoded by phnN [EC55989_4585]. Rhea 20110, 20111; KEGG R06836; MetaNetX MNXR103407.
- H2O + Alpha-D-Ribose 5-phosphate -> Phosphate + D-Ribose in the periplasm. Ribose 5-phosphate phosphatase, encoded by aphA [EC55989_4549]. MetaNetX MNXR103410.
- L-Rhamnose <-> L-Rhamnulose in the cytosol. L-rhamnose isomerase (EC 5.3.1.14), encoded by rhaA [EC55989_4381]. Rhea 23161, 23163; KEGG R02437; MetaNetX MNXR104038.
- ATP + L-Rhamnulose -> ADP + H+ + L-Rhamnulose 1-phosphate in the cytosol. Rhamnulokinase (EC 2.7.1.5), encoded by rhaB [EC55989_4382]. Rhea 20119, 20117; KEGG R03014; MetaNetX MNXR104039.
- L-Rhamnulose 1-phosphate <-> Dihydroxyacetone phosphate + L-Lactaldehyde in the cytosol. Rhamnulose-1-phosphate aldolase (EC 4.1.2.19), encoded by rhaD [EC55989_4380]. Rhea 19689, 19691; KEGG R02263; MetaNetX MNXR104043.
- Glycerol 3-phosphate + NADP+ <-> Dihydroxyacetone phosphate + H+ + NADPH in the cytosol. Glycerol-3-phosphate dehydrogenase (NADP) (EC 1.1.1.94), encoded by gpsA [EC55989_4075]. Rhea 11096, 11099; KEGG R00844; MetaNetX MNXR99877.
- L-Fuculose 1-phosphate <-> Dihydroxyacetone phosphate + L-Lactaldehyde in the cytosol. L-fuculose 1-phosphate aldolase (EC 4.1.2.17), encoded by ygbL [EC55989_3005] or fucA [EC55989_3079]. Rhea 12934, 12936; KEGG R02262; MetaNetX MNXR99470.
- D-Tagatose 1,6-biphosphate <-> Dihydroxyacetone phosphate + Glyceraldehyde 3-phosphate in the cytosol. Tagatose-bisphosphate aldolase (EC 4.1.2.40), encoded by kbaZ [EC55989_3550] and kbaY [EC55989_3557]. Rhea 22949, 22950; KEGG R01069; MetaNetX MNXR104798.
- 2-Dehydro-3-deoxy-D-galactonate 6-phosphate <-> Glyceraldehyde 3-phosphate + Pyruvate in the cytosol. 2-dehydro-3-deoxy-6-phosphogalactonate aldolase (EC 4.1.2.21, 4.1.2.55), encoded by dgoA [EC55989_4162]. Rhea 24464, 24466; KEGG R01064; MetaNetX MNXR97220.
- Methylisocitrate <-> Pyruvate + Succinate in the cytosol. Methylisocitrate lyase (EC 4.1.3.30), encoded by prpB [EC55989_0338]. Rhea 16812, 16811; KEGG R00409; MetaNetX MNXR101415.
- Propanoyl-CoA + Succinate -> Propionate (n-C3:0) + Succinyl-CoA in the cytosol. Propanoyl-CoA: succinate CoA-transferase (EC 2.8.3.1), encoded by ygfH [EC55989_3208]. MetaNetX MNXR103103.
- ATP + CoA + Propionate (n-C3:0) -> ADP + Phosphate + Propanoyl-CoA in the cytosol. Acetate-CoA ligase (ADP-forming) (EC 6.2.1.13), encoded by acs [EC55989_4564]. MetaNetX MNXR95221.
- H2O + Oxaloacetate + Propanoyl-CoA -> 2-Methylcitrate + CoA + H+ in the cytosol. 2-methylcitrate synthase (EC 2.3.3.5), encoded by prpC [EC55989_0339]. Rhea 23781, 23780; KEGG R00931; MetaNetX MNXR101417.
- 2-Methylcitrate -> Cis-2-Methylaconitate + H2O in the cytosol. 2-methylcitrate dehydratase (EC 4.2.1.79), encoded by prpD [EC55989_0340]. Rhea 17725, 17728; KEGG R04424; MetaNetX MNXR101413.
- Cis-2-Methylaconitate + H2O <-> Methylisocitrate in the cytosol. 2-methylisocitrate dehydratase (EC 4.2.1.99), encoded by acnB [EC55989_0111]. Rhea 17943, 17944; KEGG R04425; MetaNetX MNXR101580.
- Phosphate + Propanoyl-CoA -> CoA + Propanoyl phosphate in the cytosol. Phosphate acetyltransferase (EC 2.3.1.8, 2.3.1.222), encoded by pta [EC55989_2541]. Rhea 28046, 28049; KEGG R00921; MetaNetX MNXR102416.
- ADP + Propanoyl phosphate <-> ATP + Propionate (n-C3:0) in the cytosol. Propionate kinase (EC 2.7.2.15), encoded by tdcD [EC55989_3532]. MetaNetX MNXR95897.
- Succinyl-CoA -> (S)-Methylmalonyl-CoA in the cytosol. Methylmalonyl-CoA mutase, encoded by scpA. MetaNetX MNXR101660.
- H+ + (S)-Methylmalonyl-CoA -> CO2 + Propanoyl-CoA in the cytosol. Methylmalonyl-CoA decarboxylase (EC 4.1.1.9, 4.1.1.41), encoded by ygfG [EC55989_3207]. Rhea 21398, 21397; KEGG R00923; MetaNetX MNXR101656.
- Succinyl-CoA -> (R)-Methylmalonyl-CoA in the cytosol. Methylmalonyl-CoA mutase (EC 5.4.99.2), encoded by scpA. Rhea 22891, 22888; KEGG R00833; MetaNetX MNXR101661.
- H2O + L-Lactaldehyde + NAD+ -> 2 H+ + L-Lactate + NADH in the cytosol. Lactaldehyde dehydrogenase (EC 1.2.1.22), encoded by aldA [EC55989_1546]. Rhea 14279, 14277; KEGG R01446; MetaNetX MNXR101018.
- H+ + L-Lactaldehyde + NADH <-> (S)-Propane-1,2-diol + NAD+ in the cytosol. Lacaldehyde reductase (S-propane-1,2-diol forming) (EC 1.1.1.77), encoded by fucO [EC55989_3078]. Rhea 15936, 15935; KEGG R02258; MetaNetX MNXR95714.
- 3-(3-hydroxy-phenyl)propionate + H+ + NADH + O2 -> 3-(2,3-Dihydroxyphenyl)propanoate + H2O + NAD+ in the cytosol. 3-(3-hydroxy-phenyl)propionate hydroxylase (EC 1.14.13.127), encoded by mhpA [EC55989_0354]. Rhea 24786, 24787; KEGG R06786; MetaNetX MNXR94903.
- 3-(2,3-Dihydroxyphenyl)propanoate + O2 -> H+ + 2-Hydroxy-6-oxonona-2,4-diene-1,9-dioate in the cytosol. 2,3-dihydroxypheylpropionate 1,2-dioxygenase (EC 1.13.11.16), encoded by mhpB [EC55989_0355]. Rhea 23840, 23843; KEGG R04376; MetaNetX MNXR100695.
- H2O + 2-Hydroxy-6-oxonona-2,4-diene-1,9-dioate -> H+ + 2-Oxopent-4-enoate + Succinate in the cytosol. 2-hydroxy-6-ketonona-2,4-dienedioic acid hydrolase (EC 3.7.1.14), encoded by mhpC [EC55989_0356]. MetaNetX MNXR138518.
- H2O + 2-Oxopent-4-enoate -> 4-Hydroxy-2-oxopentanoate in the cytosol. 2-oxopent-4-enoate hydratase (EC 4.2.1.80), encoded by mhpD [EC55989_0357]. Rhea 22582, 22581; MetaNetX MNXR126136.
- 4-Hydroxy-2-oxopentanoate -> Acetaldehyde + Pyruvate in the cytosol. 4-hydroxy-2-oxopentanoate aldolase (EC 4.1.3.39, 4.1.2.n4), encoded by mhpE [EC55989_0359]. KEGG R00750; MetaNetX MNXR100679.
- Acetaldehyde + H2O + NAD+ -> Acetate + 2 H+ + NADH in the cytosol. Aldehyde dehydrogenase (acetaldehyde, NAD) (EC 1.2.1.3, 1.2.1.5), encoded by puuC [EC55989_1462]. Rhea 25294, 25297; KEGG R00710; MetaNetX MNXR95749.
- Acetaldehyde + H2O + NADP+ -> Acetate + 2 H+ + NADPH in the cytosol. Aldehyde dehydrogenase (acetaldehyde, NADP) (EC 1.2.1.4, 1.2.1.-, 1.2.1.5), encoded by aldB [EC55989_4046]. Rhea 25298, 25300; KEGG R00711; MetaNetX MNXR95750.
- 3-hydroxycinnamic acid + H+ + NADH + O2 -> 2,3-dihydroxicinnamic acid + H2O + NAD+ in the cytosol. 3-hydroxycinnamate hydroxylase (EC 1.14.13.127), encoded by mhpA [EC55989_0354]. Rhea 27849, 27847; KEGG R06787; MetaNetX MNXR94893.
- 2,3-dihydroxicinnamic acid + O2 -> H+ + 2-hydroxy-6-ketononatrienedioate in the cytosol. 2,3-dihydroxycinnamate 1,2-dioxygenase (EC 1.13.11.16), encoded by mhpB [EC55989_0355]. KEGG R06788; MetaNetX MNXR97379.
- H2O + 2-hydroxy-6-ketononatrienedioate -> Fumarate + H+ + 2-Oxopent-4-enoate in the cytosol. 2-hydroxy-6-ketononotrienedioate hydrolase (EC 3.7.1.14), encoded by mhpC [EC55989_0356]. MetaNetX MNXR138519.
- 1,4-alpha-D-glucan -> Maltohexaose in the cytosol. Alpha-amylase, encoded by amyA [EC55989_2148]. MetaNetX MNXR95153.
- Maltose + Maltohexaose -> D-Glucose + Maltoheptaose in the cytosol. Amylomaltase (maltohexaose) (EC 2.4.1.25), encoded by malQ [EC55989_3824]. MetaNetX MNXR95803.
- Acetyl-CoA + D-Glucose <-> 6-Acetyl-D-glucose + CoA in the cytosol. D-glucose O-acetyltransferase (EC 2.3.1.79), encoded by maa [EC55989_0472]. MetaNetX MNXR143129.
- D-Glucose <-> D-Fructose in the cytosol. Xylose isomerase (EC 5.3.1.5), encoded by xylA [EC55989_4020]. Rhea 28546, 28547; KEGG R00307; MetaNetX MNXR105254.
- ATP + D-Fructose -> ADP + D-Fructose 6-phosphate + H+ in the cytosol. Hexokinase (D-fructose:ATP) (EC 2.7.1.1, 2.7.1.4), encoded by mak [EC55989_0403]. KEGG R00867; MetaNetX MNXR100614.
- D-Fructose 6-phosphate + H2O -> D-Fructose + Phosphate in the cytosol. D-fructose 6-phosphate phosphatase, encoded by ybiV [EC55989_0867]. MetaNetX MNXR99077.
- D-Mannitol 1-phosphate + NAD+ <-> D-Fructose 6-phosphate + H+ + NADH in the cytosol. Mannitol-1-phosphate 5-dehydrogenase (EC 1.1.1.17), encoded by mtlD [EC55989_4064]. Rhea 19664, 19663; KEGG R02703; MetaNetX MNXR101311.
- D-Mannose 6-phosphate <-> D-Fructose 6-phosphate in the cytosol. Mannose-6-phosphate isomerase (EC 5.3.1.8), encoded by manA [EC55989_1779]. KEGG R01819; MetaNetX MNXR101382.
- NAD+ + D-Sorbitol 6-phosphate <-> D-Fructose 6-phosphate + H+ + NADH in the cytosol. Sorbitol-6-phosphate dehydrogenase (EC 1.1.1.140), encoded by srlD [EC55989_2967]. Rhea 19840, 19839; KEGG R05607; MetaNetX MNXR104285.
- H2O + Maltoheptaose -> D-Glucose + Maltohexaose in the cytosol. Maltodextrin glucosidase (maltoheptaose) (EC 3.2.1.20), encoded by malZ [EC55989_0412]. MetaNetX MNXR101623.
- H2O + Maltohexaose -> D-Glucose + Maltopentaose in the cytosol. Maltodextrin glucosidase (maltohexaose) (EC 3.2.1.20), encoded by malZ [EC55989_0412]. MetaNetX MNXR101622.
- Maltose + Maltopentaose -> D-Glucose + Maltohexaose in the cytosol. Amylomaltase (maltopentaose) (EC 2.4.1.25), encoded by malQ [EC55989_3824]. MetaNetX MNXR95802.
- Maltohexaose + Phosphate <-> D-Glucose 1-phosphate + Maltopentaose in the cytosol. Maltodextrin phosphorylase (maltohexaose) (EC 2.4.1.1), encoded by malP [EC55989_3825]. Rhea 29683, 29684; MetaNetX MNXR101633.
- Maltopentaose + Phosphate <-> D-Glucose 1-phosphate + Maltotetraose in the cytosol. Maltodextrin phosphorylase (maltopentaose) (EC 2.4.1.1), encoded by malP [EC55989_3825]. Rhea 29650, 29647; MetaNetX MNXR101632.
- Maltoheptaose + Phosphate <-> D-Glucose 1-phosphate + Maltohexaose in the cytosol. Maltodextrin phosphorylase (maltoheptaose) (EC 2.4.1.1), encoded by malP [EC55989_3825]. MetaNetX MNXR101634.
- D-Glucose 1-phosphate <-> D-Glucose 6-phosphate in the cytosol. Phosphoglucomutase (EC 5.4.2.2, 5.4.2.8, 5.4.2.5), encoded by yqaB [EC55989_2957] or pgm [EC55989_0675]. KEGG R08639; MetaNetX MNXR102548.
- Fructoselysine Phosphate + H2O <-> D-Glucose 6-phosphate + L-Lysine in the cytosol. Fructoselysine phosphate deglycase, encoded by frlB [EC55989_3777]. MetaNetX MNXR99653.
- D-Glucose 6-phosphate + UDPglucose -> H+ + Alpha,alpha'-Trehalose 6-phosphate + UDP in the cytosol. Alpha,alpha-trehalose-phosphate synthase (UDP-forming) (EC 2.4.1.15), encoded by otsA [EC55989_2073]. Rhea 18890, 18891; KEGG R00836, R06043; MetaNetX MNXR143415.
- H2O + Alpha,alpha'-Trehalose 6-phosphate -> D-Glucose 6-phosphate + D-Glucose in the cytosol. Trehalose-6-phosphate hydrolase (EC 3.2.1.93, 3.2.1.122), encoded by treC [EC55989_4797]. Rhea 23009, 23010; KEGG R06113, R00837; MetaNetX MNXR104925.
- H2O + Alpha,alpha'-Trehalose 6-phosphate -> Phosphate + Trehalose in the cytosol. Trehalose-phosphatase (EC 3.1.3.12), encoded by otsB [EC55989_2074]. Rhea 23420, 23423; KEGG R02778, R06228; MetaNetX MNXR104926.
- H2O + Trehalose -> 2 D-Glucose in the cytosol. Alpha,alpha-trehalase (EC 3.2.1.28), encoded by treF [EC55989_3964]. Rhea 20868, 20869; KEGG R00010, R06103; MetaNetX MNXR95163.
- Alpha-D-Galactose 1-phosphate + UDPglucose <-> D-Glucose 1-phosphate + UDPgalactose in the cytosol. UDPglucose--hexose-1-phosphate uridylyltransferase (EC 2.7.7.12), encoded by galT [EC55989_0737]. Rhea 13989, 13991; KEGG R00955; MetaNetX MNXR143436.
- UDPglucose <-> UDPgalactose in the cytosol. UDPglucose 4-epimerase (EC 5.1.3.2), encoded by galE [EC55989_0738]. Rhea 22170, 22168; KEGG R00291; MetaNetX MNXR143428.
- Maltose + Maltotetraose -> D-Glucose + Maltopentaose in the cytosol. Amylomaltase (maltotetraose) (EC 2.4.1.25), encoded by malQ [EC55989_3824]. MetaNetX MNXR95801.
- H2O + Maltopentaose -> D-Glucose + Maltotetraose in the cytosol. Maltodextrin glucosidase (maltopentaose) (EC 3.2.1.20, 3.2.1.74), encoded by malZ [EC55989_0412]. MetaNetX MNXR101621.
- H2O + Maltotetraose -> D-Glucose + Maltotriose in the cytosol. Maltodextrin glucosidase (maltotetraose), encoded by malZ [EC55989_0412]. MetaNetX MNXR101620.
- Maltose + Maltotriose -> D-Glucose + Maltotetraose in the cytosol. Amylomaltase (maltotriose) (EC 2.4.1.25), encoded by malQ [EC55989_3824]. MetaNetX MNXR95800.
- H2O + Maltotriose -> D-Glucose + Maltose in the cytosol. Maltodextrin glucosidase (maltotriose) (EC 3.2.1.20), encoded by malZ [EC55989_0412]. MetaNetX MNXR101619.
- Acetyl-CoA + Maltose <-> Acetyl-maltose + CoA in the cytosol. Maltose O-acetyltransferase (EC 2.3.1.79), encoded by maa [EC55989_0472]. KEGG R01556, R06251; MetaNetX MNXR101351.
- 1,4-alpha-D-glucan -> Maltohexaose in the periplasm. Alpha-amylase (periplasm), encoded by malS [EC55989_4028]. MetaNetX MNXR95153.
- Arbutin 6-phosphate + H2O -> D-Glucose 6-phosphate + Hydroquinone in the cytosol. Arbutin 6-phosphate glucohydrolase (EC 3.2.1.86), encoded by bglA [EC55989_3188]. MetaNetX MNXR95165.
- D-Ribulose 5-phosphate <-> D-Arabinose 5-phosphate in the cytosol. Arabinose-5-phosphate isomerase (EC 5.3.1.13), encoded by kdsD [EC55989_3615] or gutQ [EC55989_2970]. Rhea 23105, 23107; KEGG R01530; MetaNetX MNXR95132.
- N-acetylmuramate 6-phosphate + H2O -> N-Acetyl-D-glucosamine 6-phosphate + D-Lactate in the cytosol. N-acetylmuramate 6-phosphate hydrolase (EC 4.2.1.126), encoded by yfeU [EC55989_2717]. Rhea 26411, 26410; KEGG R08555; MetaNetX MNXR95273.
- N-Acetyl-D-glucosamine 6-phosphate + H2O -> Acetate + D-Glucosamine 6-phosphate in the cytosol. N-acetylglucosamine-6-phosphate deacetylase (EC 3.5.1.25), encoded by nagA [EC55989_0663]. Rhea 22936, 22938; KEGG R02059; MetaNetX MNXR95528.
- D-Glucosamine 6-phosphate + H2O -> D-Fructose 6-phosphate + Ammonium in the cytosol. Glucosamine-6-phosphate deaminase (EC 3.5.99.6), encoded by nagB [EC55989_0664]. KEGG R00765; MetaNetX MNXR99905.
- N-Acetyl-D-mannosamine 6-phosphate <-> N-Acetyl-D-glucosamine 6-phosphate in the cytosol. N-acetylmannosamine 6-phosphate epimerase (EC 5.1.3.9), encoded by nanE [EC55989_3636]. Rhea 25259, 25257; KEGG R02087; MetaNetX MNXR95804.
- N-Acetylneuraminate -> N-Acetyl-D-mannosamine + Pyruvate in the cytosol. N-Acetylneuraminate lyase (EC 4.1.3.3), encoded by nanA [EC55989_3638]. Rhea 23297, 23298; KEGG R01811; MetaNetX MNXR95296.
- N-Acetyl-D-mannosamine + ATP -> N-Acetyl-D-mannosamine 6-phosphate + ADP + H+ in the cytosol. N-acetyl-D-mannosamine kinase (EC 2.7.1.60), encoded by nanK [EC55989_3635]. Rhea 25253, 25256; KEGG R02705; MetaNetX MNXR95805.
- Adenosine + H2O -> Adenine + D-Ribose in the cytosol. Adenosine hydrolase (EC 3.2.2.8, 3.2.2.7, 3.2.2.1), encoded by rihC [EC55989_0029]. Rhea 18672, 18671; KEGG R01245; MetaNetX MNXR95459.
- ATP + D-Ribose -> ADP + H+ + Alpha-D-Ribose 5-phosphate in the cytosol. Ribokinase (EC 2.7.1.15), encoded by rbsK [EC55989_4227]. MetaNetX MNXR103431.
- H2O + Alpha-D-Ribose 5-phosphate -> Phosphate + D-Ribose in the cytosol. Ribose 5-phosphate phosphatase, encoded by ybiV [EC55989_0867]. MetaNetX MNXR103410.
- Alpha-D-Ribose 1-phosphate <-> Alpha-D-Ribose 5-phosphate in the cytosol. Phosphopentomutase (EC 5.4.2.7, 5.4.2.2), encoded by yhfW [EC55989_3785] or deoB [EC55989_5045]. MetaNetX MNXR103115.
- D-Glyceraldehyde + H+ + NADH <-> Glycerol + NAD+ in the cytosol. Alcohol dehydrogenase (glycerol) (EC 1.1.1.72, 1.1.1.21), encoded by frmA [EC55989_0365]. Rhea 30029, 30027; KEGG R01036; MetaNetX MNXR95709.
- Glycerol + NAD+ -> Dihydroxyacetone + H+ + NADH in the cytosol. Glycerol dehydrogenase (EC 1.1.1.6), encoded by gldA [EC55989_4428]. Rhea 13770, 13772; KEGG R01034; MetaNetX MNXR100326.
- Dihydroxyacetone + Phosphoenolpyruvate -> Dihydroxyacetone phosphate + Pyruvate in the cytosol. Dihydroxyacetone phosphotransferase (EC 2.7.1.121), encoded by dhaK [EC55989_1296] and dhaL [EC55989_1295] and dhaH [EC55989_1294] and ptsH [EC55989_2705] and ptsI [EC55989_2706]. Rhea 18383, 18382; KEGG R01012; MetaNetX MNXR97364.
- ATP + Glycerol -> ADP + Glycerol 3-phosphate + H+ in the cytosol. Glycerol kinase (EC 2.7.1.30), encoded by glpK [EC55989_4404]. Rhea 21644, 21645; KEGG R00847; MetaNetX MNXR100348.
- Glycerol 3-phosphate + H2O -> Glycerol + Phosphate in the cytosol. Glycerol-3-phosphatase (EC 3.1.3.2, 3.1.3.21), encoded by ybiV [EC55989_0867]. KEGG R00841; MetaNetX MNXR99894.
- H2O + NAD+ + Phenylacetaldehyde <-> 2 H+ + NADH + Phenylacetic acid in the cytosol. Aldehyde dehydrogenase (phenylacetaldehyde, NAD) (EC 1.2.1.5, 1.2.1.39), encoded by feaB [EC55989_1521]. Rhea 21392, 21395; KEGG R02536; MetaNetX MNXR95743.
- ATP + CoA + Phenylacetic acid -> AMP + Phenylacetyl-CoA + Diphosphate in the cytosol. Phenylacetate-CoA ligase (EC 6.2.1.30), encoded by paaK [EC55989_1534]. Rhea 20959, 20958; KEGG R02539; MetaNetX MNXR102315.
- H+ + NADPH + O2 + Phenylacetyl-CoA -> H2O + NADP+ + Ring 1,2-epoxyphenylacetyl-CoA in the cytosol. Ring 1,2-phenylacetyl-CoA epoxidase (NADPH), encoded by paaA [EC55989_1524] and paaB [EC55989_1525] and paaC [EC55989_1526] and paaD [EC55989_1527] and paaJ [EC55989_1528]. MetaNetX MNXR102314.
- Ring 1,2-epoxyphenylacetyl-CoA <-> 2-oxepin-2(3H)-ylideneacetyl-CoA in the cytosol. Ring 1,2-epoxyphenylacetyl-CoA isomerase (oxepin-CoA forming), encoded by paaG [EC55989_1530]. MetaNetX MNXR103993.
- 2-oxepin-2(3H)-ylideneacetyl-CoA + 2 H2O + NADP+ -> 3-oxo-5,6-dehydrosuberyl-CoA + 2 H+ + NADPH in the cytosol. Oxepin-CoA hydrolase/ 3-oxo-5,6-dehydrosuberyl-CoA semialdehyde dehydrogenase (NADP+), encoded by maoC [EC55989_1523]. Rhea 34875, 34876; MetaNetX MNXR102240.
- 3-oxo-5,6-dehydrosuberyl-CoA + CoA -> 2,3-dehydroadipyl-CoA + Acetyl-CoA in the cytosol. 3-oxo-5,6-dehydrosuberyl-CoA thiolase (EC 2.3.1.223), encoded by paaG [EC55989_1530] and paaE [EC55989_1533]. Rhea 34441, 34440; MetaNetX MNXR102241.
- 2,3-dehydroadipyl-CoA + H2O <-> (3S)-3-Hydroxyadipyl-CoA in the cytosol. 2,3-dehydroadipyl-CoA hydratase (EC 4.2.1.17), encoded by paaF [EC55989_1529]. Rhea 34864, 34866; MetaNetX MNXR97357.
- (3S)-3-Hydroxyadipyl-CoA + NAD+ <-> H+ + NADH + 3-Oxoadipyl-CoA in the cytosol. 3-hydroxyadipyl-CoA dehydrogenase (NAD+) (EC 1.1.1.35, 1.1.1.157), encoded by paaH [EC55989_1531]. Rhea 34851, 34852; KEGG R06941; MetaNetX MNXR100555.
- CoA + 3-Oxoadipyl-CoA -> Acetyl-CoA + Succinyl-CoA in the cytosol. 3-oxoadipyl-CoA thiolase (EC 2.3.1.16, 2.3.1.174), encoded by paaE [EC55989_1533]. Rhea 19482, 19483; KEGG R00829; MetaNetX MNXR94967.
- H2O + NADP+ + Propanal -> 2 H+ + NADPH + Propionate (n-C3:0) in the cytosol. Aldehyde dehydrogenase (propanal, NADP), encoded by aldB [EC55989_4046]. MetaNetX MNXR95754.
- Butanal + H2O + NAD+ -> Butyrate (n-C4:0) + 2 H+ + NADH in the cytosol. Aldehyde dehydrogenase (butanal, NAD), no gene assigned. MetaNetX MNXR95755.
- Allantoate + 2 H2O + 2 H+ -> CO2 + 2 Ammonium + (-)-Ureidoglycolate in the cytosol. Allantoate amidohydrolase (EC 3.5.3.9), encoded by allC [EC55989_0530]. Rhea 32279, 32281; MetaNetX MNXR95768.
- NAD+ + (-)-Ureidoglycolate -> H+ + NADH + Oxalureate in the cytosol. Ureidoglycolate dehydrogenase (EC 1.1.1.154, 1.1.1.350), encoded by allD [EC55989_0531]. Rhea 15330, 15331; KEGG R02935; MetaNetX MNXR105152.
- D-Altronate -> 2-Dehydro-3-deoxy-D-gluconate + H2O in the cytosol. Altronate hydrolase (EC 4.2.1.7), encoded by uxaA [EC55989_3505]. Rhea 15959, 15960; KEGG R01540; MetaNetX MNXR138045.
- 2-Dehydro-3-deoxy-D-gluconate + ATP -> 2-Dehydro-3-deoxy-D-gluconate 6-phosphate + ADP + H+ in the cytosol. 2-dehydro-3-deoxygluconokinase (EC 2.7.1.45, 2.7.1.178), encoded by kdgK [EC55989_3973]. Rhea 14799, 14797; KEGG R01541; MetaNetX MNXR138209.
- L-Arabinose <-> L-Ribulose in the cytosol. L-arabinose isomerase (EC 5.3.1.4, 5.3.1.5), encoded by araA [EC55989_0060]. MetaNetX MNXR95922.
- ATP + L-Ribulose -> ADP + H+ + L-Ribulose 5-phosphate in the cytosol. L-ribulokinase (L-ribulose) (EC 2.7.1.16), encoded by araB [EC55989_0061]. Rhea 22075, 22072; KEGG R02439; MetaNetX MNXR103433.
- L-Ribulose 5-phosphate <-> D-Xylulose 5-phosphate in the cytosol. L-ribulose-phosphate 4-epimerase (EC 5.1.3.4), encoded by ulaF [EC55989_4755] or sgbE [EC55989_4040] or araD [EC55989_0059]. Rhea 22370, 22371; KEGG R05850; MetaNetX MNXR103434.
- L-ascorbate-6-phosphate + H2O -> 3-keto-L-gulonate-6-phosphate + H+ in the cytosol. L-ascorbate 6-phosphate lactonase (EC 3.1.1.-), encoded by ulaG [EC55989_4749]. Rhea 28803, 28804; KEGG R07677; MetaNetX MNXR138067.
- 3-keto-L-gulonate-6-phosphate + H+ -> CO2 + L-Xylulose 5-phosphate in the cytosol. 3-keto-L-gulonate 6-phosphate decarboxylase (EC 4.1.1.85), encoded by ulaD [EC55989_4753] or sgbH [EC55989_4038]. Rhea 14353, 14356; KEGG R07125; MetaNetX MNXR100935.